Reaction: a proteinogenic amino acid (MNXM1075) + L-lysine (MNXM1364268) = Xaa-Lys (MNXM89125) + H2O (WATER)
Not balanced or not checked.
Compounds:
- a proteinogenic amino acid (MNXM1075; metacycM:Amino-Acids-20), C2H4NO2*, charge 0, SMILES [*][C@H]([NH3+])C(=O)[O-]
- L-lysine (MNXM1364268; chebi:32551), C6H15N2O2, charge 1, SMILES [NH3+]CCCC[C@H]([NH3+])C(=O)[O-]
- Xaa-Lys (MNXM89125; chebi:10053), C8H16N3O3*, charge 0, SMILES [*][C@H](N)C(=O)N[C@@H](CCCCN)C(=O)O
- H2O (WATER; mnx:WATER), H2O, charge 0, SMILES [H]O[H]

The same reaction in each source database:
- MetaCyc: a dipeptide with a C-terminal L-lysine + H2O => a proteinogenic amino acid + L-lysine
- ModelSEED: H2O + Dipeptides-With-C-Terminal-Lys = L-Lysine + Amino-Acids-20

Names: Xaa-Arg dipeptidase
EC numbers: 3.4.13.4 (Xaa-Arg dipeptidase)
Source identifiers: MetaCyc RXN-19942, ModelSEED rxn47319
MetaNetX MNXR187385
